A KEGG ortholog group

[Reactions catalysed]
* 5-Amino-6-(1-D-ribitylamino)uracil + L-3,4-Dihydroxybutan-2-one 4-phosphate <=> 6,7-Dimethyl-8-(D-ribityl)lumazine + 2 H2O + Orthophosphate (R04457)

[Pathways]
* Riboflavin metabolism (map00740)
* Metabolic pathways (map01100)
* Biosynthesis of secondary metabolites (map01110)
* Biosynthesis of cofactors (map01240)

[Modules]
* Riboflavin biosynthesis, plants and bacteria, GTP => riboflavin/FMN/FAD (M00125)
* Riboflavin biosynthesis, fungi, GTP => riboflavin/FMN/FAD (M00911)

[Functional classification]
* Enzymes > 2. Transferases > 2.5  Transferring alkyl or aryl groups, other than methyl groups > 2.5.1  Transferring alkyl or aryl groups, other than methyl groups (only sub-subclass identified to date) > 2.5.1.78  this ortholog

This ortholog is 6,7-dimethyl-8-ribityllumazine synthase.
KEGG ortholog K00794
Symbol: ribH, RIB4
EC: 2.5.1.78

[Genes in model organisms]
* Saccharomyces cerevisiae (budding yeast): RIB4
* Arabidopsis thaliana (thale cress): COS1
* Escherichia coli K-12 MG1655: ribE
* Bacillus subtilis subsp. subtilis 168: ribH
* Schizosaccharomyces pombe (fission yeast): rib4
* Oryza sativa japonica (Japanese rice): 4336286
* Mycobacterium tuberculosis H37Rv: ribH
* Pseudomonas aeruginosa PAO1: ribE
* Synechocystis sp. PCC 6803: ribH

[Cross-references]
* COG: COG0054
* GO: 0000906

[References]
* Mortl S et al. Biosynthesis of riboflavin. Lumazine synthase of Escherichia coli. J Biol Chem 271:33201-7 (1996) PMID:8969176
* Garcia-Ramirez JJ et al. The Saccharomyces cerevisiae RIB4 gene codes for 6,7-dimethyl-8-ribityllumazine synthase involved in riboflavin biosynthesis. Molecular characterization of the gene and purification of the encoded protein. J Biol Chem 270:23801-7 (1995) PMID:7559556
